Automatic matches of the figure's words to Homo sapiens gene names (unchecked): SCRIB, EGFR, TSPAN6
Automatic matches of the figure's words to Mus musculus gene names (unchecked): Scrib, Egfr, ras, Tspan6, tor

Caption: We show in this study that depletion of TSPAN6 cooperates with oncogenic RAS in tumorigenesis and that the tumor suppressor role of TSPAN6 requires P53. We show that TSPAN6 binds to and inhibits EGFR activation and thereby inhibits RAS activation. TSPAN6 does not bind to SCRIB or DLG1, suggesting that they act in parallel to each other in the regulation of the EGFR-RAS-ERK pathway, with TSPAN6 regulating EGFR and SCRIB/DLG1 regulating ERK. TSPAN6 also inhibits P38 activation by an unknown mechanism. TSPAN6 may be required for the activation of the tumor suppressor P53 by a pathway involving the activation of PI3K-AKT-TOR. Additionally, TSPAN6 alters epithelial cell morphology with its depletion leading to an EMT, which may further activate RAS-ERK signaling through SCRIB/DLG1 impairment. “?”, indicate that the potential involvement of TSPAN6 in these pathways needs to be confirmed.
Paper: TSPAN6 is a suppressor of Ras-driven cancer. Patrick O. Humbert, et al. Oncogene. 2022;41(14):2095-2105. PMC8975741, F8
Pathway figure: The role of TSPAN6 in the regulation of signaling pathways in tumorigenesis
